Relations between molecules in a Homo sapiens pathway from PathBank.
The pairs below are inferred automatically from reactions and complexes. Any citations are for those, not for the pair itself.

- Each of ABCC8, KCND2, KCNE2, KCNH2, KCNIP2 controls transport of the chemical potassium(1+) [PMID 9023774, 9230439, 9452476, 9831708, 10025409, 10219239 and 51 more].
- ALG10B controls transport of the chemical potassium(1+).
- Each of CACNA1A, CACNB1, GRIN1, GRIN2A, ORAI1 controls transport of the chemical calcium(2+) [PMID 1309948, 2457808, 2844759, 5961668, 6218823, 8107964 and 49 more].
- Each of CACNA1C, CACNA2D2 controls transport of the chemical calcium(2+) [PMID 1309948, 2457808, 2844759, 5961668, 6218823, 7641683 and 63 more].
- Each of CACNA1G, CACNA1H, GRIN3A, KCNQ2, KCNQ3, KCNQ4, KCNQ5 controls transport of the chemical calcium(2+).
- Each of CHRNA4, CHRNB2 controls transport of the chemical potassium(1+); calcium(2+) [PMID 1309948, 2457808, 2844759, 5961668, 6218823, 8107964 and 49 more].
- SLC2A2 controls transport of the chemical D-glucopyranose [PMID 1701966, 2182619, 2656669, 3103217, 3170580, 3399500 and 23 more].
- Found in complexes with one another: CACNA1A, CACNA2D2, CACNB1.

Genes (23): ABCC8, ALG10B, CACNA1A, CACNA1C, CACNA1G, CACNA1H, CACNA2D2, CACNB1, CHRNA4, CHRNB2, GRIN1, GRIN2A, GRIN3A, KCND2, KCNE2, KCNH2, KCNIP2, KCNQ2, KCNQ3, KCNQ4, KCNQ5, ORAI1, SLC2A2
Small molecules (3): D-glucopyranose; calcium(2+); potassium(1+)

Pathway: Repaglinide Action Pathway